Reaction: H+ + NADPH + O2 + 3-Hydroxy-2-methylpyridine-5-carboxylate <-> NADP+ + 2-(Acetamidomethylene)succinate (SABIO-RK)